Sorbitol 6-phosphate + NADP+ <=> Sorbose 1-phosphate + NADPH + H+
KEGG reaction R03234

[Equation]
Sorbitol 6-phosphate + NADP+ <=> Sorbose 1-phosphate + NADPH + H+

[Compounds]
* NADPH (C00005, C21H30N7O17P3)
* NADP+ (C00006, C21H29N7O17P3)
* H+ (C00080, H)
* Sorbitol 6-phosphate (C01096, C6H15O9P)
* Sorbose 1-phosphate (C02888, C6H13O9P)

[Substrate-product pairs]
* NADPH / NADP+ (RC00001)
* Sorbitol 6-phosphate / Sorbose 1-phosphate (RC00089)

[Pathways]
* Fructose and mannose metabolism (map00051)
* Metabolic pathways (map01100)

[Enzymes]
* (EC 1.1.1.-)

[Orthologs]
* L-sorbose 1-phosphate reductase (sorE, K19956): E. coli yggP
